Bosentan
Gallus gallus, Comparative Toxicogenomics Database, MeSH D000077300

Interactions in context:
- Bosentan binds to and results in decreased activity of EDNRA protein (PMID 9811577)
